3',3'-cGAMP (cpd40312) in ModelSEED biochemistry

formula C20H22N10O13P2, charge -2; SMILES Nc1nc2c(ncn2[C@@H]2O[C@@H]3COP(=O)([O-])O[C@H]4[C@@H](O)[C@H](n5cnc6c(N)ncnc65)O[C@@H]4COP(=O)([O-])O[C@H]3[C@H]2O)c(=O)[nH]1; InChIKey RFCBNSCSPXMEBK-INFSMZHSSA-L

Synonyms: 2-amino-9-[(2R,3R,3aS,7aR,9R,10R,10aS,14aR)-9-(6-amino-9H-purin-9-yl)-3,5,10,12-tetrahydroxy-5,12-dioxidooctahydro-2H,7H-difuro[3,2-d:3',2'-j][1,3,7,9,2,8]tetraoxadiphosphacyclododecin-2-yl]-1,9-dihydro-6H-purin-6-one; 3',3'-cyclic GMP-AMP; 3',5'-cyclic GMP-AMP(2-); c3',3'--GMP-AMP; cGAMP(2-); c[G(3',5')pA(3',5')p]; cyclic Gp(3'-5')Ap(3'-5')

MetaCyc CPD2G6Z-15; ChEBI 71501

Formed in:
- ATP + GTP <=> 2 PPi + 3',3'-cGAMP (rxn50413)
- AICAR [inside] + 3',3'-cGAMP [outside] <=> AICAR [outside] + 3',3'-cGAMP [inside] (rxn54879)
Consumed in:
- H2O + 3',3'-cGAMP <=> H+ + 5'-pApG-3' (rxn54553)